Pathway figure: CDK4 in the Pathogenesis of Pancreatic Cancer
Paper: The Role of CDK4 in the Pathogenesis of Pancreatic Cancer. Emily Jiggens, et al. Healthcare (Basel). 2021 Nov;9(11):1478. PMC8620733, F9
Automatic matches of the figure's words to Homo sapiens gene names (unchecked): PALM3, JAK1, STAT3, BAD, CASP9, BRCA2, CDK4, RAD51, POLK
Automatic matches of the figure's words to Mus musculus gene names (unchecked): Palm3, Jak1, Stat3, Bad, Casp9, Pldi, Brca2, Cor, ple, Cdk4, Rad51, Polk

Caption: Disease pathway map for pancreatic cancer, where genetic alterations are shown in red. The Chromosome Unstable (CIN) pathway highlights the progression of normal ductal epithelium to infiltrating adenocarcinoma (left) in relation to the accumulation of genetic aberrations (right); the overexpression of HER-2/neu and point mutations in KRAS occur in early events, followed by the inactivation of p16 and the inactivation of p53, SMAD4 and BRCA2 occur in later events. Image taken from: KEGG PATHWAY database (Kyoto, Japan) []. Accession number: map05212.
